BRMS1 (Homo sapiens): relations recorded in PhosphoSitePlus

BRMS1 has its phosphorylation controlled by CSNK2A1 [PMID 21983960, 26980766].